Reaction: H2O + 3'-Tyrosylphosphate DNA <-> Tyrosine + 3'-Phospho-DNA (SABIO-RK)

Homo sapiens: Phosphoric diester hydrolases (EC 3.1.4).
  3'-Tyrosylphosphate DNA + H2O => Tyrosine + 3'-Phospho-DNA; rate law Michaelis-Menten; recombinant; pH 8, 37 °C; Km(3'-Tyrosylphosphate DNA) 3.7e-07 ± 1.2e-07 M, kcat 30 ± 14.17 s^-1, concentration(3'-Tyrosylphosphate DNA) 0 to 4e-06 M, kcat/Km(3'-Tyrosylphosphate DNA) 8e+07 M^-1 s^-1, Vmax 1.002e-13 M s^-1